MNXR170549: reaction in the MetaNetX namespace

Reaction: validoxylamine A (MNXM13249) + 2-oxoglutarate (MNXM1368744) + O2 (MNXM735438) = CO2 (MNXM13) + H(+) (MNXM1) + succinate (MNXM25) + validoxylamine B (MNXM746341)
Mass and charge balanced.

The same reaction in each source database:
- Rhea 55648: validoxylamine A + 2-oxoglutarate + O2 = validoxylamine B + succinate + CO2 + H(+)
